hsa-miR-507
Homo sapiens, miRTarBase

Content: experimentally tested microRNA to target interactions; genes are those of the organism named

Weak evidence from HITS-CLIP, PMID 19536157 (9):
- BACH2 (BACH transcriptional regulator 2)
- GOLPH3 (golgi phosphoprotein 3)
- HNRNPA3 (heterogeneous nuclear ribonucleoprotein A3)
- IMP4 (IMP U3 small nucleolar ribonucleoprotein 4)
- KBTBD13 (kelch repeat and BTB domain containing 13)
- ODAPH (odontogenesis associated phosphoprotein)
- PER2 (period circadian regulator 2)
- SNED1 (sushi, nidogen and EGF like domains 1)
- TADA3 (transcriptional adaptor 3)

Weak evidence from HITS-CLIP, PMID 21572407 (2):
MRPS10 PGM3

Weak evidence from HITS-CLIP, PMID 23313552 (7):
FKBP15, ZFHX3, ETS1, SPIN4, CERK, DNAJC15, CENPK

Weak evidence from HITS-CLIP, PMID 23824327 (72):
- REL (REL proto-oncogene, NF-kB subunit)
- P2RY1 (purinergic receptor P2Y1)
- JCAD (junctional cadherin 5 associated)
- ONECUT3 (one cut homeobox 3)
- PLIN1 (perilipin 1)
- SLC30A10 (solute carrier family 30 member 10)
- MMAB (metabolism of cobalamin associated B)
- PTPRM (protein tyrosine phosphatase receptor type M)
- JAZF1 (JAZF zinc finger 1)
- ADAM19 (ADAM metallopeptidase domain 19)
- AUTS8 (Autism, susceptibility to, 8)
- PAQR3 (progestin and adipoQ receptor family member 3)
- UNC5D (unc-5 netrin receptor D)
- CBX4 (chromobox 4)
- MLLT6 (MLLT6, PHD finger containing)
- ABCC12 (ATP binding cassette subfamily C member 12)
- ST8SIA3 (ST8 alpha-N-acetyl-neuraminide alpha-2,8-sialyltransferase 3)
- ARHGAP1 (Rho GTPase activating protein 1)
- BID (BH3 interacting domain death agonist)
- COL9A2 (collagen type IX alpha 2 chain)
- KCNJ6 (potassium inwardly rectifying channel subfamily J member 6)
- PTCD2 (pentatricopeptide repeat domain 2)
- ZNF562 (zinc finger protein 562)
- CRIPT (CXXC repeat containing interactor of PDZ3 domain)
- STARD3NL (STARD3 N-terminal like)
- GTF2H1 (general transcription factor IIH subunit 1)
- UBTF (upstream binding transcription factor)
- HMGB1 (high mobility group box 1)
- PEX26 (peroxisomal biogenesis factor 26)
- FNIP2 (folliculin interacting protein 2)
- TMEM59 (transmembrane protein 59)
- SBNO1 (strawberry notch homolog 1)
- KLF7 (KLF transcription factor 7)
- CCN4 (cellular communication network factor 4)
- HSD17B12 (hydroxysteroid 17-beta dehydrogenase 12)
- PAQR8 (progestin and adipoQ receptor family member 8)
- CTNS (cystinosin, lysosomal cystine transporter)
- AAGAB (alpha and gamma adaptin binding protein)
- GPATCH8 (G-patch domain containing 8)
- TBXA2R (thromboxane A2 receptor)
- HBS1L (HBS1 like translational GTPase)
- RAET1E (retinoic acid early transcript 1E)
- EDN1 (endothelin 1)
- EMC1 (ER membrane protein complex subunit 1)
- TMEM218 (transmembrane protein 218)
- DYM (dymeclin)
- PRRC2B (proline rich coiled-coil 2B)
- EXPH5 (exophilin 5)
- SLC43A2 (solute carrier family 43 member 2)
- PARN (poly(A)-specific ribonuclease)
- KCNIP3 (potassium voltage-gated channel interacting protein 3)
- BRD4 (bromodomain containing 4)
- EI24 (EI24 autophagy associated transmembrane protein)
- ZNF25 (zinc finger protein 25)
- CCDC39 (coiled-coil domain 39 molecular ruler complex subunit)
- SCML2 (Scm polycomb group protein like 2)
- RBM47 (RNA binding motif protein 47)
- POTED (POTE ankyrin domain family member D)
- GABBR2 (gamma-aminobutyric acid type B receptor subunit 2)
- SF3A1 (splicing factor 3a subunit 1)
- FAM9C (family with sequence similarity 9 member C)
- REEP1 (receptor accessory protein 1)
- BOD1 (biorientation of chromosomes in cell division 1)
- KANK4 (KN motif and ankyrin repeat domains 4)
- BPNT2 (3'(2'), 5'-bisphosphate nucleotidase 2)
- RYBP (RING1 and YY1 binding protein)
- UBE2Z (ubiquitin conjugating enzyme E2 Z)
- FER (FER tyrosine kinase)
- ZDHHC7 (zDHHC palmitoyltransferase 7)
- XIAP (X-linked inhibitor of apoptosis)
- LRRC40 (leucine rich repeat containing 40)
- CLOCK (clock circadian regulator)

Weak evidence from HITS-CLIP, PMID 27418678 (16):
PHIP, GLCCI1, WAC, TIAM2, HEG1, CDC42EP3, ACER3, KCTD16, RPS6KA5, FST, EOGT, TMEM245, LYSET, MIMS2, VCAN, FOXP2

Weak evidence from HITS-CLIP, PMID 28735896 (2):
- CFAP20 (cilia and flagella associated protein 20)
- DR1 (down-regulator of transcription 1)

Weak evidence from PAR-CLIP, HITS-CLIP, PMID 21572407 (3):
- ACSL4 (acyl-CoA synthetase long chain family member 4)
- SPRY1 (sprouty RTK signaling antagonist 1)
- STRN3 (striatin 3)

Weak evidence from PAR-CLIP, PMID 20371350 (13):
- ACTB (actin beta)
- POGK (pogo transposable element derived with KRAB domain)
- SKI (SKI proto-oncogene)
- ARID1A (AT-rich interaction domain 1A)
- SESN3 (sestrin 3)
- BACH1 (BTB domain and CNC homolog 1)
- LIMS1 (LIM zinc finger domain containing 1)
- RPLP0 (ribosomal protein lateral stalk subunit P0)
- RABGEF1 (RAB guanine nucleotide exchange factor 1)
- AKAP10 (A-kinase anchoring protein 10)
- AKR7A2 (aldo-keto reductase family 7 member A2)
- RRP7A (ribosomal RNA processing 7 homolog A)
- ZNF813 (zinc finger protein 813)

Weak evidence from PAR-CLIP, PMID 21572407 (18):
AASDHPPT AKAP1 ARPP19 COLEC10 DUSP14 GDNF GPC4 GSTM4 GTF2E2 HMGXB4 KIAA0408 NWD1 PITPNC1 RAB10 RLIM SLBP TENT5C ZNF410

Weak evidence from PAR-CLIP, PMID 22012620 (14):
ACSS3, BCL7A, BUB1, CNBP, FNBP1L, HCN4, MAPK8, MYO10, RDH13, SMU1, UNKL, USP9Y, YIPF6, ZBTB5

Weak evidence from PAR-CLIP, PMID 22100165 (4):
ZNF701, SLC8A1, ZNF525, GM2A

Weak evidence from PAR-CLIP, PMID 22291592 (1):
- ARHGEF3 (Rho guanine nucleotide exchange factor 3)

Weak evidence from PAR-CLIP, PMID 23446348 (11):
CALM1, GUCD1, LRRC55, RAPH1, SATB1, USP6NL, ZFP62, ZNF154, ZNF226, ZNF703, ZNRF2

Weak evidence from PAR-CLIP, PMID 23592263 (9):
- ANKEF1 (ankyrin repeat and EF-hand domain containing 1)
- CALM2 (calmodulin 2)
- DAZAP2 (DAZ associated protein 2)
- EEIG2 (EEIG family member 2)
- NUDT3 (nudix hydrolase 3)
- PURB (purine rich element binding protein B)
- RPL30 (ribosomal protein L30)
- SEMA6A (semaphorin 6A)
- SLFN12L (schlafen family member 12 like)

Weak evidence from PAR-CLIP, PMID 24398324 (5):
CAND1, CCNT2, FRK, HNRNPF, PARP15

Weak evidence from PAR-CLIP, PMID 26701625 (1):
RBPJ

Weak evidence from PAR-CLIP, PMID 27292025 (1):
- CLDN12 (claudin 12)
